Complex: m-AAA protease complex, AFG3L2-SPG7 variant
Organism: Homo sapiens
Complex Portal accession: CPX-10319
Also called: AFG3L2-Paraplegin complex
Assembly: Heterohexamer

ATP-dependent protease embedded in the inner mitochondrial membrane, essential for mitochondrial ribosome assembly, the expression, maturation, and degradation of electron transport chain complexes, and the regulation of calcium homeostasis.

Properties: The complex assembles into two stacked rings with a planar symmetric protease base topped by an asymmetric ATPase spiral.The pore loops of three alternating ATP-bound subunits together connect with the substrate. The ATP-bound hexamer subunits are considered active states. ATP hydrolysis in the lowermost active subunit causes its pore loops to detach from the substrate, and nucleotide exchange enables re-engagement of substrate at the top of the spiral. The sequential ATP hydrolysis cycle drives hand-over-hand translocation of the substrate through the central pore of the hexamer. SPG7 does not appear to homo-oligomerize, possibly due to because its maturation requiring AFG3L2

Gene Ontology: m-AAA complex (GO:0005745); mitochondrial inner membrane (GO:0005743); ATP-dependent peptidase activity (GO:0004176); mitochondrial protein processing (GO:0034982)

Components:
1. zinc(2+) (CHEBI:29105)
2. SPG7 (Mitochondrial inner membrane m-AAA protease component paraplegin, UniProt Q9UQ90), 5 copies
3. AFG3L2 (Mitochondrial inner membrane m-AAA protease component AFG3L2, UniProt Q9Y4W6), 5 copies

Disease: Spinocerebellar ataxia type 28 (SCA28) is a very rare subtype of type I autosomal dominant cerebellar ataxia (ADCA type I). It is characterized by juvenile onset, slowly progressive cerebellar ataxia due to Purkinje cell degeneration [MONDO:0012450].; Early-onset spastic ataxia-myoclonic epilepsy-neuropathy syndrome is a rare hereditary spastic ataxia disorder characterized by childhood onset of slowly progressive lower limb spastic paraparesis and cerebellar ataxia (with dysarthria, swallowing difficulties, motor degeneration), associated with sensorimotor neuropathy (including muscle weakness and distal amyotrophy in lower extremities) and progressive myoclonic epilepsy. Ocular signs (ptosis, oculomotor apraxia), dysmetria, dysdiadochokinesia, dystonic movements and myoclonus may also be associated [MONDO:0013776].; Inherited disorder characterized by progressive loss of vision secondary to death of the retinal ganglion cell axons that comprise the optic nerve [MONDO:0043878].; A form of spastic paraplegia, a neurodegenerative disorder characterized by a slow, gradual, progressive weakness and spasticity of the lower limbs. Rate of progression and the severity of symptoms are quite variable. Initial symptoms may include difficulty with balance, weakness and stiffness in the legs, muscle spasms, and dragging the toes when walking. In some forms of the disorder, bladder symptoms (such as incontinence) may appear, or the weakness and stiffness may spread to other parts of the body. SPG7 is a complex form. Additional clinical features are cerebellar syndrome, supranuclear palsy, and cognitive impairment, particularly disturbance of attention and executive function [MONDO:0011803].
EC: 3.4.24.-, 3.6.-.-
Rhea reactions: RHEA:13065
Evidence: biological system reconstruction evidence based on inference from background scientific knowledge used in manual assertion (ECO:0005547)
References: PMID 38012514, PMID 31327635